MNXR194726: adenosylcobinamide-phosphate guanylyltransferase

Reaction: GTP + MjCobY = MjCobY-GTP complex
Not balanced or not checked.
Compounds:
- GTP (MNXM1103553; chebi:37565), C10H12N5O14P3, charge -4, SMILES NC1=NC2=C(N=CN2[C@@H]2O[C@H](COP(=O)([O-])OP(=O)([O-])OP(=O)([O-])[O-])[C@@H](O)[C@H]2O)C(=O)N1
- MjCobY (MNXM1137163; sabiorkM:31376)
- MjCobY-GTP complex (MNXM1137162; sabiorkM:31375)
EC numbers: 2.7.7.62 (adenosylcobinamide-phosphate guanylyltransferase)

The same reaction in each source database:
- SABIO-RK 15256: GTP + MjCobY = MjCobY-GTP complex
